Pathway figure: Reactive Oxygen Species Induce Fatty Liver and Ischemia-Reperfusion Injury by Promoting Inflammation and Cell Death
Paper: Reactive Oxygen Species Induce Fatty Liver and Ischemia-Reperfusion Injury by Promoting Inflammation and Cell Death. Shen-ping Tang, et al. Front Immunol. 2022;13:870239. PMC9098816, F2
Possible Homo sapiens genes, matched automatically to the figure's text: TNF, HMGB1, MYD88
Possible Mus musculus genes, matched automatically to the figure's text: Tnf, Hmgb1, Myd88

Caption: ROS mediates inflammation, mitochondrial damage, and cell death, ultimately promoting liver damage. KCs recognize HMGB1, promote the inflammatory response through the TRL4-MyD88-NF-κB pathway. At the same time, TNF-α activated by ROS, phosphorylating JNK and further producing ROS. Activated TNF-α also form complexes that activate caspase 8, leading to mitochondrial permeability transition (MTP) and finally apoptosis.
